Relations of Homo sapiens RAB5A in PhosphoSitePlus, through Pathway Commons

RAB5A has its phosphorylation controlled by MAPK3 [PMID 10403367, 24719451, 24872409, 25159151, 25814448, 27251275]; PRKCE [PMID 24872409].